OR8B2 (Homo sapiens): relations recorded in Comparative Toxicogenomics Database
This database curates links between chemicals and genes. Its gene-to-gene pairs are inferred by rule, often only because both genes are linked to the same chemical, so the cited papers may not show a direct effect.

OR8B2 is affected by 2-palmitoylglycerol [PMID 37199045]; CGP 52608 [PMID 28238834]; benzo[a]pyrene [PMID 27901495]; cadmium atom [PMID 24376830]; crocidolite asbestos [PMID 17331233]; endosulfan [PMID 26615145].
OR8B2 is in a complex with RORA.